Organism: Homo sapiens
EC: 3.4.19.12
Specific function: Deubiquitinating enzyme that may play a role in the ubiquitin-dependent regulation of protein synthesis, downstream of mTORC1 (PubMed:21267069, PubMed:27864334). May associate with the protein synthesis initiation complex and modify its ubiquitination to repress translation (PubMed:27864334). May also repress DNA synthesis and modify different cellular targets thereby regulating cell growth and proliferation (PubMed:27864334). May also play a role in proteasome assembly and function (PubMed:28343629).Stimulates protein synthesis. Influences the expression of CCND1/cyclin D1 by promoting its translation and regulates MYC/c-Myc protein stability.
Domains: OTU (PF02338)

## Associated metabolites
Cyclin D1

## Gene Ontology
Biological process: positive regulation of translation; negative regulation of translation; proteasome assembly; cell proliferation; protein deubiquitination
Molecular function: thiol-dependent deubiquitinase

## References
PMID 14702039, PMID 15489334, PMID 19413330, PMID 17974005, PMID 16421571, PMID 10810093, PMID 22814378, PMID 21269460, PMID 23827681, PMID 21267069, PMID 28343629, PMID 27864334

Protein: Deubiquitinase OTUD6B (gene OTUD6B, UniProt Q8N6M0, HMDBP12779); also called DUBA-5, OTU domain-containing protein 6B